Curated chemical-gene interactions, Comparative Toxicogenomics Database (part 3 of 3)
Organism: Mus musculus

- the compound results in increased lipid oxidation, in Substantia Nigra (PMID 28595911)
- the compound results in increased lipid oxidation, in Corpus Striatum (PMID 28595911)
- the compound results in increased lipid oxidation, in Brain (PMID 29183790)
- [the compound results in increased lipid oxidation] which results in increased abundance of 4-hydroxy-2-nonenal, in Substantia Nigra (PMID 28595911)
- [the compound results in increased lipid oxidation] which results in increased abundance of 4-hydroxy-2-nonenal, in Corpus Striatum (PMID 28595911)
- [the compound results in increased lipid oxidation] which results in increased abundance of Malondialdehyde, in Brain (PMID 29183790)
- Tamoxifen inhibits the reaction [the compound results in increased lipid oxidation], in Brain (PMID 29183790)
- Tamoxifen inhibits the reaction [[the compound results in increased lipid oxidation] which results in increased abundance of Malondialdehyde], in Brain (PMID 29183790)
- [the compound results in increased abundance of Manganese] which affects locomotion involved in locomotory behavior (PMID 37598760)
- [the compound results in increased abundance of Manganese] which results in decreased locomotion involved in locomotory behavior (PMID 34018660)
- IKBKB gene mutant form inhibits the reaction [[the compound results in increased abundance of Manganese] promotes the reaction [1-Methyl-4-phenyl-1,2,3,6-tetrahydropyridine affects locomotory behavior]], in Brain (PMID 32692843)
- [the compound results in increased abundance of Manganese] promotes the reaction [1-Methyl-4-phenyl-1,2,3,6-tetrahydropyridine affects locomotory behavior], in Brain (PMID 32692843)
- [the compound results in increased abundance of Manganese] which results in decreased lysosomal lumen acidification, in Astrocytes, Cells, Cultured, Lysosomes (PMID 31690173)
- [the compound results in increased abundance of Manganese] which results in decreased lysosome, in Astrocytes, Cells, Cultured, Lysosomes (PMID 31690173)
- [sodium arsenite co-treated with Cadmium Chloride co-treated with lead nitrate co-treated with Mercuric Chloride co-treated with chromium trioxide co-treated with chromium trioxide co-treated with the compound co-treated with ferric chloride] results in increased membrane lipid catabolic process, in Liver (PMID 39414706)
- [the compound results in increased abundance of Manganese] which affects microglial cell activation, in Microglia (PMID 34018660)
- 6-chloro-2,3,4,9-tetrahydro-1H-carbazole-1-carboxamide inhibits the reaction [Resveratrol inhibits the reaction [the compound results in increased mitochondrial fragmentation involved in apoptotic process]], in Hippocampus, Mitochondria (PMID 34738708)
- the compound results in increased mitochondrial fragmentation involved in apoptotic process, in Hippocampus, Mitochondria (PMID 34738708)
- Resveratrol inhibits the reaction [the compound results in increased mitochondrial fragmentation involved in apoptotic process], in Hippocampus, Mitochondria (PMID 34738708)
- [the compound results in increased abundance of Manganese] which results in decreased mitophagy, in Astrocytes, Cells, Cultured, Mitochondria (PMID 31690173)
- [the compound results in increased abundance of Manganese] which affects mitotic cell cycle process, in Spermatogonia, Cell Line (PMID 34822792)
- [[the compound results in increased abundance of Manganese] which affects mitotic cell cycle process] which results in decreased mitotic S phase, in Spermatogonia, Cell Line (PMID 34822792)
- YTHDC2 protein inhibits the reaction [[[the compound results in increased abundance of Manganese] which affects mitotic cell cycle process] which results in increased mitotic S phase], in Spermatogonia, Cell Line (PMID 34822792)
- 6-chloro-2,3,4,9-tetrahydro-1H-carbazole-1-carboxamide inhibits the reaction [Resveratrol inhibits the reaction [the compound results in increased negative regulation of ATP biosynthetic process]], in Hippocampus (PMID 34738708)
- the compound results in increased negative regulation of ATP biosynthetic process, in Hippocampus (PMID 34738708)
- Resveratrol inhibits the reaction [the compound results in increased negative regulation of ATP biosynthetic process], in Hippocampus (PMID 34738708)
- [sodium arsenite co-treated with Cadmium Chloride co-treated with lead nitrate co-treated with Mercuric Chloride co-treated with chromium trioxide co-treated with chromium trioxide co-treated with the compound co-treated with ferric chloride] results in increased negative regulation of catalase activity, in Liver (PMID 39414706)
- the compound inhibits the reaction [[HTT gene mutant form results in increased susceptibility to Cadmium Chloride] which results in increased negative regulation of cell population proliferation], in Corpus Striatum, Neurons, Cell Line (PMID 30399392)
- [sodium arsenite co-treated with Cadmium Chloride co-treated with lead nitrate co-treated with Mercuric Chloride co-treated with chromium trioxide co-treated with chromium trioxide co-treated with the compound co-treated with ferric chloride] results in increased negative regulation of glutathione biosynthetic process, in Liver (PMID 39414706)
- Estradiol inhibits the reaction [the compound results in increased negative regulation of locomotion involved in locomotory behavior] (PMID 29183790)
- the compound results in increased negative regulation of locomotion involved in locomotory behavior (PMID 29183790, 34738708)
- Resveratrol inhibits the reaction [the compound results in increased negative regulation of locomotion involved in locomotory behavior] (PMID 34738708)
- Tamoxifen inhibits the reaction [the compound results in increased negative regulation of locomotion involved in locomotory behavior] (PMID 29183790)
- the compound results in increased negative regulation of mitochondrial membrane potential, in Hippocampus, Mitochondria (PMID 34738708)
- Resveratrol inhibits the reaction [the compound results in increased negative regulation of mitochondrial membrane potential], in Hippocampus, Mitochondria (PMID 34738708)
- 6-chloro-2,3,4,9-tetrahydro-1H-carbazole-1-carboxamide inhibits the reaction [Resveratrol inhibits the reaction [the compound results in increased negative regulation of mitochondrion organization]], in Hippocampus, Mitochondria (PMID 34738708)
- the compound results in increased negative regulation of mitochondrion organization, in Hippocampus, Mitochondria (PMID 34738708)
- Resveratrol inhibits the reaction [the compound results in increased negative regulation of mitochondrion organization], in Hippocampus, Mitochondria (PMID 34738708)
- the compound results in increased negative regulation of NAD(P)H oxidase activity, in Brain, Mitochondria (PMID 30152904)
- Taurine inhibits the reaction [the compound results in increased negative regulation of NAD(P)H oxidase activity], in Brain, Mitochondria (PMID 30152904)
- [sodium arsenite co-treated with Cadmium Chloride co-treated with lead nitrate co-treated with Mercuric Chloride co-treated with chromium trioxide co-treated with chromium trioxide co-treated with the compound co-treated with ferric chloride] results in increased negative regulation of superoxide dismutase activity, in Liver (PMID 39414706)
- IKBKB gene mutant form inhibits the reaction [[the compound results in increased abundance of Manganese] promotes the reaction [1-Methyl-4-phenyl-1,2,3,6-tetrahydropyridine results in increased neuron apoptotic process]], in Neostriatum, Neurons (PMID 32692843)
- IKBKB gene mutant form inhibits the reaction [[the compound results in increased abundance of Manganese] promotes the reaction [1-Methyl-4-phenyl-1,2,3,6-tetrahydropyridine results in increased neuron apoptotic process]], in Globus Pallidus, Neurons (PMID 32692843)
- [the compound results in increased abundance of Manganese] promotes the reaction [1-Methyl-4-phenyl-1,2,3,6-tetrahydropyridine results in increased neuron apoptotic process], in Neostriatum, Neurons (PMID 32692843)
- [the compound results in increased abundance of Manganese] promotes the reaction [1-Methyl-4-phenyl-1,2,3,6-tetrahydropyridine results in increased neuron apoptotic process], in Globus Pallidus, Neurons (PMID 32692843)
- [the compound results in increased abundance of Manganese] which results in increased neuron apoptotic process, in Corpus Striatum, Neurons (PMID 34018660)
- the compound results in decreased nitric oxide biosynthetic process, in Penis (PMID 26064043)
- Plant Extracts inhibits the reaction [the compound results in decreased nitric oxide biosynthetic process], in Penis (PMID 26064043)
- the compound results in decreased olfactory behavior (PMID 28595911)
- the compound inhibits the reaction [Oligomycins results in increased positive regulation of glycolytic process], in Astrocytes, Cells, Cultured (PMID 28539244)
- the compound results in decreased positive regulation of glycolytic process, in Astrocytes, Cells, Cultured (PMID 28539244)
- 6-chloro-2,3,4,9-tetrahydro-1H-carbazole-1-carboxamide inhibits the reaction [Resveratrol inhibits the reaction [the compound results in increased positive regulation of hippocampal neuron apoptotic process]], in CA1 Region, Hippocampal (PMID 34738708)
- the compound results in increased positive regulation of hippocampal neuron apoptotic process, in CA1 Region, Hippocampal (PMID 34738708)
- Resveratrol inhibits the reaction [the compound results in increased positive regulation of hippocampal neuron apoptotic process], in CA1 Region, Hippocampal (PMID 34738708)
- [the compound results in increased abundance of Manganese] promotes the reaction [[1-Methyl-4-phenyl-1,2,3,6-tetrahydropyridine results in increased positive regulation of NF-kappaB transcription factor activity] which results in increased positive regulation of inflammatory response], in Brain, Astrocytes (PMID 32692843)
- [sodium arsenite co-treated with Cadmium Chloride co-treated with lead nitrate co-treated with Mercuric Chloride co-treated with chromium trioxide co-treated with chromium trioxide co-treated with the compound co-treated with ferric chloride] results in increased positive regulation of inflammatory response, in Liver (PMID 39414706)
- the compound promotes the reaction [TFAM gene mutant form results in decreased positive regulation of locomotion involved in locomotory behavior] (PMID 28595911)
- the compound results in decreased positive regulation of locomotion involved in locomotory behavior (PMID 28539244, 28595911)
- the compound results in increased positive regulation of mitochondrial depolarization, in Brain, Mitochondria (PMID 30152904)
- Taurine inhibits the reaction [the compound results in increased positive regulation of mitochondrial depolarization], in Brain, Mitochondria (PMID 30152904)
- the compound results in increased positive regulation of mitochondrial fission, in Astrocytes, Cells, Cultured (PMID 28539244)
- Estradiol inhibits the reaction [the compound results in increased positive regulation of neuron death], in Substantia Nigra, Dopaminergic Neurons (PMID 29183790)
- the compound results in increased positive regulation of neuron death, in Substantia Nigra (PMID 28595911)
- the compound results in increased positive regulation of neuron death, in Substantia Nigra, Dopaminergic Neurons (PMID 29183790)
- Tamoxifen inhibits the reaction [the compound results in increased positive regulation of neuron death], in Substantia Nigra, Dopaminergic Neurons (PMID 29183790)
- the compound results in increased positive regulation of protein oligomerization, in Substantia Nigra (PMID 28595911)
- 6-chloro-2,3,4,9-tetrahydro-1H-carbazole-1-carboxamide inhibits the reaction [Resveratrol inhibits the reaction [the compound results in increased positive regulation of reactive oxygen species biosynthetic process]], in Hippocampus, Mitochondria (PMID 34738708)
- the compound results in increased positive regulation of reactive oxygen species biosynthetic process, in Brain, Mitochondria (PMID 30152904)
- the compound results in increased positive regulation of reactive oxygen species biosynthetic process, in Hippocampus, Mitochondria (PMID 34738708)
- Resveratrol inhibits the reaction [the compound results in increased positive regulation of reactive oxygen species biosynthetic process], in Hippocampus, Mitochondria (PMID 34738708)
- Taurine inhibits the reaction [the compound results in increased positive regulation of reactive oxygen species biosynthetic process], in Brain, Mitochondria (PMID 30152904)
- 6-chloro-2,3,4,9-tetrahydro-1H-carbazole-1-carboxamide inhibits the reaction [Resveratrol inhibits the reaction [the compound results in increased positive regulation of release of cytochrome c from mitochondria]], in Hippocampus, Mitochondria (PMID 34738708)
- the compound results in increased positive regulation of release of cytochrome c from mitochondria, in Hippocampus, Mitochondria (PMID 34738708)
- Resveratrol inhibits the reaction [the compound results in increased positive regulation of release of cytochrome c from mitochondria], in Hippocampus, Mitochondria (PMID 34738708)
- the compound results in decreased primary metabolic process, in Astrocytes, Cells, Cultured (PMID 28539244)
- [the compound results in increased abundance of Manganese] which affects protein import into nucleus, in Astrocytes, Cells, Cultured, Cell Nucleus (PMID 31690173)
- [[the compound results in increased abundance of Manganese] which affects protein import into nucleus] which results in decreased import of TFEB protein, in Astrocytes, Cells, Cultured, Cell Nucleus (PMID 31690173)
- [[[the compound results in increased abundance of Manganese] which affects protein import into nucleus] which results in decreased import of TFEB protein] which results in decreased expression of ATP6V1H mRNA, in Astrocytes, Cells, Cultured, Cell Nucleus (PMID 31690173)
- [[[the compound results in increased abundance of Manganese] which affects protein import into nucleus] which results in decreased import of TFEB protein] which results in decreased expression of LAMP1 mRNA, in Astrocytes, Cells, Cultured, Cell Nucleus (PMID 31690173)
- [[[the compound results in increased abundance of Manganese] which affects protein import into nucleus] which results in decreased import of TFEB protein] which results in decreased expression of LAMP1 protein, in Astrocytes, Cells, Cultured, Cell Nucleus (PMID 31690173)
- [[[the compound results in increased abundance of Manganese] which affects protein import into nucleus] which results in decreased import of TFEB protein] which results in decreased expression of MAP1LC3B mRNA, in Astrocytes, Cells, Cultured, Cell Nucleus (PMID 31690173)
- [[[the compound results in increased abundance of Manganese] which affects protein import into nucleus] which results in decreased import of TFEB protein] which results in decreased expression of UVRAG mRNA, in Astrocytes, Cells, Cultured, Cell Nucleus (PMID 31690173)
- [[[the compound results in increased abundance of Manganese] which affects protein import into nucleus] which results in decreased import of TFEB protein] which results in decreased expression of WIPI1 mRNA, in Astrocytes, Cells, Cultured, Cell Nucleus (PMID 31690173)
- [[[the compound results in increased abundance of Manganese] which affects protein import into nucleus] which results in decreased import of TFEB protein] which results in decreased expression of WIPI1 protein, in Astrocytes, Cells, Cultured, Cell Nucleus (PMID 31690173)
- U 0126 inhibits the reaction [[[the compound results in increased abundance of Manganese] which affects protein import into nucleus] which results in decreased import of TFEB protein], in Astrocytes, Cells, Cultured, Cell Nucleus (PMID 31690173)
- U 0126 inhibits the reaction [[[[the compound results in increased abundance of Manganese] which affects protein import into nucleus] which results in decreased import of TFEB protein] which results in decreased expression of ATP6V1H mRNA], in Astrocytes, Cells, Cultured, Cell Nucleus (PMID 31690173)
- U 0126 inhibits the reaction [[[[the compound results in increased abundance of Manganese] which affects protein import into nucleus] which results in decreased import of TFEB protein] which results in decreased expression of LAMP1 mRNA], in Astrocytes, Cells, Cultured, Cell Nucleus (PMID 31690173)
- U 0126 inhibits the reaction [[[[the compound results in increased abundance of Manganese] which affects protein import into nucleus] which results in decreased import of TFEB protein] which results in decreased expression of LAMP1 protein], in Astrocytes, Cells, Cultured, Cell Nucleus (PMID 31690173)
- U 0126 inhibits the reaction [[[[the compound results in increased abundance of Manganese] which affects protein import into nucleus] which results in decreased import of TFEB protein] which results in decreased expression of MAP1LC3B mRNA], in Astrocytes, Cells, Cultured, Cell Nucleus (PMID 31690173)
- U 0126 inhibits the reaction [[[[the compound results in increased abundance of Manganese] which affects protein import into nucleus] which results in decreased import of TFEB protein] which results in decreased expression of UVRAG mRNA], in Astrocytes, Cells, Cultured, Cell Nucleus (PMID 31690173)
- U 0126 inhibits the reaction [[[[the compound results in increased abundance of Manganese] which affects protein import into nucleus] which results in decreased import of TFEB protein] which results in decreased expression of WIPI1 mRNA], in Astrocytes, Cells, Cultured, Cell Nucleus (PMID 31690173)
- U 0126 inhibits the reaction [[[[the compound results in increased abundance of Manganese] which affects protein import into nucleus] which results in decreased import of TFEB protein] which results in decreased expression of WIPI1 protein], in Astrocytes, Cells, Cultured, Cell Nucleus (PMID 31690173)
- [the compound results in increased abundance of Manganese] which results in increased protein K63-linked ubiquitination, in Astrocytes, Cells, Cultured (PMID 31690173)
- [Ammonium Chloride co-treated with leupeptin] inhibits the reaction [[the compound results in increased abundance of Manganese] which results in decreased protein lipidation], in Astrocytes, Cells, Cultured (PMID 31690173)
- [Ammonium Chloride co-treated with leupeptin] inhibits the reaction [[the compound results in increased abundance of Manganese] which results in decreased protein lipidation], in Corpus Striatum (PMID 31690173)
- ATG7 protein affects the reaction [Sirolimus inhibits the reaction [[the compound results in increased abundance of Manganese] which results in decreased protein lipidation]], in Astrocytes, Cells, Cultured (PMID 31690173)
- [the compound results in increased abundance of Manganese] which results in decreased protein lipidation, in Astrocytes, Cells, Cultured (PMID 31690173)
- [the compound results in increased abundance of Manganese] which results in decreased protein lipidation, in Corpus Striatum (PMID 31690173)
- Sirolimus inhibits the reaction [[the compound results in increased abundance of Manganese] which results in decreased protein lipidation], in Corpus Striatum (PMID 31690173)
- Sirolimus inhibits the reaction [[the compound results in increased abundance of Manganese] which results in decreased protein lipidation], in Astrocytes, Cells, Cultured (PMID 31690173)
- TFEB protein inhibits the reaction [[the compound results in increased abundance of Manganese] which results in decreased protein lipidation], in Astrocytes, Cells, Cultured (PMID 31690173)
- 6-chloro-2,3,4,9-tetrahydro-1H-carbazole-1-carboxamide inhibits the reaction [Resveratrol inhibits the reaction [the compound results in increased protein localization to mitochondrion]], in Hippocampus, Mitochondria (PMID 34738708)
- 6-chloro-2,3,4,9-tetrahydro-1H-carbazole-1-carboxamide inhibits the reaction [Resveratrol inhibits the reaction [[the compound results in increased protein localization to mitochondrion] which affects the localization of DNM1L protein]], in Hippocampus, Mitochondria (PMID 34738708)
- the compound results in increased protein localization to mitochondrion, in Hippocampus, Mitochondria (PMID 34738708)
- [the compound results in increased protein localization to mitochondrion] which affects the localization of DNM1L protein, in Hippocampus, Mitochondria (PMID 34738708)
- Resveratrol inhibits the reaction [the compound results in increased protein localization to mitochondrion], in Hippocampus, Mitochondria (PMID 34738708)
- Resveratrol inhibits the reaction [[the compound results in increased protein localization to mitochondrion] which affects the localization of DNM1L protein], in Hippocampus, Mitochondria (PMID 34738708)
- Acetylcysteine inhibits the reaction [[the compound results in increased abundance of Manganese] which results in increased protein oxidation], in Septal Nuclei, Neurons, Cell Line, Tumor (PMID 30738988)
- [the compound results in increased abundance of Manganese] which results in increased protein oxidation, in Septal Nuclei, Neurons, Cell Line, Tumor (PMID 30738988)
- the compound results in decreased proton motive force-driven mitochondrial ATP synthesis, in Astrocytes, Cells, Cultured (PMID 28539244)
- [the compound results in increased abundance of Manganese] which results in decreased P-type sodium:potassium-exchanging transporter activity, in Cerebellum (PMID 37598760)
- the compound results in increased reactive oxygen species metabolic process, in Corpus Striatum (PMID 24969583, 25288107)
- the compound results in increased reactive oxygen species metabolic process, in Substantia Nigra (PMID 24969583)
- Melatonin inhibits the reaction [the compound results in increased reactive oxygen species metabolic process], in Corpus Striatum (PMID 24969583, 25288107)
- Melatonin inhibits the reaction [the compound results in increased reactive oxygen species metabolic process], in Substantia Nigra (PMID 24969583)
- the compound affects regulation of dopamine metabolic process (PMID 28539244)
- [the compound affects regulation of dopamine metabolic process] which results in decreased abundance of Dopamine, in Olfactory Bulb (PMID 28539244)
- ATG7 protein affects the reaction [Sirolimus inhibits the reaction [[the compound results in increased abundance of Manganese] which affects regulation of mitochondrial membrane potential]], in Astrocytes, Cells, Cultured, Mitochondria (PMID 31690173)
- benzyloxycarbonylvalyl-alanyl-aspartyl fluoromethyl ketone inhibits the reaction [[the compound results in increased abundance of Manganese] which affects regulation of mitochondrial membrane potential], in Cerebral Cortex, Neurons, Cells, Cultured, Mitochondrial Membranes (PMID 31676349)
- [the compound results in increased abundance of Manganese] which affects regulation of mitochondrial membrane potential, in Cerebral Cortex, Neurons, Cells, Cultured, Mitochondrial Membranes (PMID 31676349)
- [the compound results in increased abundance of Manganese] which affects regulation of mitochondrial membrane potential, in Astrocytes, Cells, Cultured, Mitochondria (PMID 31690173)
- Sirolimus inhibits the reaction [[the compound results in increased abundance of Manganese] which affects regulation of mitochondrial membrane potential], in Astrocytes, Cells, Cultured, Mitochondria (PMID 31690173)
- the compound results in decreased regulation of neurogenesis, in Dentate Gyrus (PMID 25698507)
- [the compound results in increased abundance of Manganese] which affects serotonin metabolic process, in Neostriatum (PMID 37598760)
- [[the compound results in increased abundance of Manganese] which affects serotonin metabolic process] which results in decreased abundance of Serotonin, in Neostriatum (PMID 37598760)
- [the compound results in increased abundance of Manganese] which affects spermatogenesis, in Testis (PMID 34822792)
- [the compound results in increased abundance of Manganese] which results in decreased spermatogenesis, in Epididymis, Spermatozoa (PMID 32445656)
- YTHDC2 protein inhibits the reaction [[the compound results in increased abundance of Manganese] which affects spermatogenesis], in Testis (PMID 34822792)
- [the compound results in increased abundance of Manganese] which results in decreased sperm motility, in Spermatozoa (PMID 32445656)
- ATG7 protein affects the reaction [Sirolimus inhibits the reaction [[[the compound results in increased abundance of Manganese] which affects superoxide anion generation] which results in increased abundance of Superoxides]], in Astrocytes, Cells, Cultured, Mitochondria (PMID 31690173)
- [the compound results in increased abundance of Manganese] which affects superoxide anion generation, in Astrocytes, Cells, Cultured, Mitochondria (PMID 31690173)
- [[the compound results in increased abundance of Manganese] which affects superoxide anion generation] which results in increased abundance of Superoxides, in Astrocytes, Cells, Cultured, Mitochondria (PMID 31690173)
- Sirolimus inhibits the reaction [[[the compound results in increased abundance of Manganese] which affects superoxide anion generation] which results in increased abundance of Superoxides], in Astrocytes, Cells, Cultured, Mitochondria (PMID 31690173)
- the compound results in decreased superoxide dismutase activity, in Substantia Nigra (PMID 24969583)
- the compound results in decreased superoxide dismutase activity, in Corpus Striatum (PMID 24969583)
- [the compound results in increased abundance of Manganese] which affects superoxide dismutase activity, in Seminal Vesicles (PMID 32445656)
- [the compound results in increased abundance of Manganese] which results in increased superoxide dismutase activity, in Testis (PMID 32445656)
- Melatonin inhibits the reaction [the compound results in decreased superoxide dismutase activity], in Substantia Nigra (PMID 24969583)
- Melatonin inhibits the reaction [the compound results in decreased superoxide dismutase activity], in Corpus Striatum (PMID 24969583)

Compound: manganese chloride (MeSH C025340)
